SDC1: pathway-derived functional interactions
Reactome functional interaction network. Organism: Homo sapiens.

- SDC1 acts on [activation] CX3CR1, MAPK1, MAPK3.
- SDC1 is acted on by [activation, catalysis] HPSE.
- SDC1 is acted on by [activation] HAVCR1, MMP1, MMP7, MMP9, NRP1, PPIB, PRKACA, TGFB1.
- SDC1 is acted on by [catalysis] B3GALT6, B3GAT1, B3GAT2, B3GAT3, B4GALT7, EXT1, EXT2, FURIN, GLCE, HS2ST1, HS3ST1, HS3ST2, HS3ST3A1, HS3ST3B1, HS3ST5, HS3ST6, HS6ST1, HS6ST2, LRP1, LRP2, LRP8, NDST1, NDST2, XYLT1, XYLT2.
- SDC1 is functionally linked, without direction, to [catalysis, inhibition] TMPRSS2.
- SDC1 is functionally linked, without direction, to [same complex, shared input] ACE2, APOA1, APOA2, APOA4, APOB, APOC2, APOC3, APOE, BSG, CASK, CCL5, CSF1R, FGF2, HGF, HPSE2, IL34, ITGA2, ITGAV, ITGB1, ITGB3, ITGB5, LAMA5, MET, PSG1, SDCBP, THBS1, VTN.